Reaction: diacetyl + 2 H(+) + 2 NADPH = butane-2,3-diol + 2 NADP(+)
Mass and charge balanced.
Compounds:
- diacetyl (MNXM1467; chebi:16583), C4H6O2, charge 0, SMILES CC(=O)C(C)=O
- H(+) (MNXM1; mnx:PROTON), H, charge 1, SMILES [H+]
- NADPH (MNXM738702; chebi:57783), C21H26N7O17P3, charge -4, SMILES NC(=O)C1=CN([C@@H]2O[C@H](COP(=O)([O-])OP(=O)([O-])OC[C@H]3O[C@@H](N4C=NC5=C4N=CN=C5N)[C@H](OP(=O)([O-])[O-])[C@@H]3O)[C@@H](O)[C@H]2O)C=CC1
- butane-2,3-diol (MNXM44972; chebi:62064), C4H10O2, charge 0, SMILES CC(O)C(C)O
- NADP(+) (MNXM5; chebi:58349), C21H25N7O17P3, charge -3, SMILES NC(=O)C1=CC=C[N+]([C@@H]2O[C@H](COP(=O)([O-])OP(=O)([O-])OC[C@H]3O[C@@H](N4C=NC5=C4N=CN=C5N)[C@H](OP(=O)([O-])[O-])[C@@H]3O)[C@@H](O)[C@H]2O)=C1

The same reaction in each source database:
- SABIO-RK: 2 H+ + 2 NADPH + Dimethylglyoxal = 2 NADP+ + 2,3-Butanediol

Names: aldose reductase; 17beta-estradiol 17-dehydrogenase; trans-1,2-dihydrobenzene-1,2-diol dehydrogenase
EC numbers: 1.1.1.21 (aldose reductase); 1.1.1.62 (17beta-estradiol 17-dehydrogenase); 1.3.1.20 (trans-1,2-dihydrobenzene-1,2-diol dehydrogenase)
Source identifiers: SABIO-RK 11991
MetaNetX MNXR130983
